Curated chemical-gene interactions, Comparative Toxicogenomics Database
Organism: Rattus norvegicus

Interactions in context:
- CYP1A1 protein results in increased metabolism of the compound (PMID 12582499)

Compound: chlortoluron (MeSH C007033)
